Organism: Homo sapiens
Category: Metabolite Pathway / Drug Action

## Compounds and other labels in the diagram
Protriptyline

Pathway: Protriptyline Drug Metabolism Action Pathway (SMP0142802, PW144470)